MNXR206457: reaction in the MetaNetX namespace

Reaction: O-pentadecanoylcarnitine [side 1] = O-pentadecanoylcarnitine [side 2]
Mass and charge balanced. Transport between compartments.
Compounds:
- O-pentadecanoylcarnitine (MNXM1370409; chebi:131886), C22H43NO4, charge 0, SMILES CCCCCCCCCCCCCCC(=O)OC(CC(=O)[O-])C[N+](C)(C)C

The same reaction in each source database:
- VMH PTDCACRNt: pendtadenoyl carnitine [cytosol] => pendtadenoyl carnitine [mitochondrion]
